Left side:
- hydroxyacetone: CHEBI:27957; formula C3H6O2, charge 0; SMILES CC(=O)CO
- NADH [NADH(2−)]: CHEBI:57945; formula C21H27N7O14P2, charge -2; SMILES NC(=O)C1=CN([C@@H]2O[C@H](COP(=O)([O-])OP(=O)([O-])OC[C@H]3O[C@@H](n4cnc5c(N)ncnc54)[C@H](O)[C@@H]3O)[C@@H](O)[C@H]2O)C=CC1
- H(+) [hydron]: CHEBI:15378; formula H, charge 1; SMILES [H+]
Right side:
- (S)-propane-1,2-diol: CHEBI:29002; formula C3H8O2, charge 0; SMILES C[C@H](O)CO
- NAD(+) [NAD(1−)]: CHEBI:57540; formula C21H26N7O14P2, charge -1; SMILES NC(=O)c1ccc[n+]([C@@H]2O[C@H](COP(=O)([O-])OP(=O)([O-])OC[C@H]3O[C@@H](n4cnc5c(N)ncnc54)[C@H](O)[C@@H]3O)[C@@H](O)[C@H]2O)c1
Reaction SMILES (left to right): CC(=O)CO.NC(=O)C1=CN([C@@H]2O[C@H](COP(=O)([O-])OP(=O)([O-])OC[C@H]3O[C@@H](N4C=NC5=C4N=CN=C5N)[C@H](O)[C@@H]3O)[C@@H](O)[C@H]2O)C=CC1.[H+]>>C[C@H](O)CO.NC(=O)C1=CC=C[N+]([C@@H]2O[C@H](COP(=O)([O-])OP(=O)([O-])OC[C@H]3O[C@@H](N4C=NC5=C4N=CN=C5N)[C@H](O)[C@@H]3O)[C@@H](O)[C@H]2O)=C1
Status: approved, chemically balanced.

Enzymes curated in Swiss-Prot (3 proteins, 3 organisms):
- Citrobacter freundii: dhaD, Glycerol dehydrogenase (P45511; experimental; PMID:7635824)
- Escherichia coli (strain K12): gldA, Glycerol dehydrogenase (P0A9S5; experimental; PMID:18179582, PMID:3920199, PMID:40950, PMID:6365902)
- Geobacillus stearothermophilus (Bacillus stearothermophilus): gldA, Glycerol dehydrogenase (P32816; experimental; PMID:2493267)

These participants make up RHEA:28667: hydroxyacetone + NADH + H(+) = (S)-propane-1,2-diol + NAD(+)
Cross-references: EcoCyc RXN-8632; MetaCyc RXN-8632
